Relations of Homo sapiens KCNK15 in HumanCyc, through Pathway Commons
The pairs below are inferred automatically from reactions and complexes. Any citations are for those, not for the pair itself.

KCNK15 catalyses a step that follows the step catalysed by SLC24A1.
KCNK15 catalyses a step that precedes the step catalysed by SLC24A1.
KCNK15 controls transport of the chemical potassium(1+) [PMID 9023774, 9230439, 9452476, 9831708, 10025409, 10219239 and 51 more].